Chemokines in Prediabetes and Type 2 Diabetes: A Meta-Analysis
Chemokines in Prediabetes and Type 2 Diabetes: A Meta-Analysis. Xiongfeng Pan, et al. Front Immunol. 2021;12:622438. PMC8161229, F3

The complicated chemokines and their receptors network in the microenvironment of T2DM. The chemokine system plays a variety of roles in the T2DM microenvironment. Pancreatic islets and PAT are exposed to an early damage by genetic or environmental factors and start to secrete numerous pro-inflammatory chemokines. The chemokines and their receptors can also cause a variety of immune cells to enter the pancreatic islets and PAT site to play the role of immune attack. Pro-inflammatory chemokines are bind to their receptors activating the NF-κB/IκBα and AMPK activation pathway, which stimulates a proinflammatory condition. Free fatty acid may also activate inflammatory pathways and DNA damage. As a result of the Free fatty acid dysfunction, superoxide and subsequently hydrogen peroxide generation (which can combine with nitric oxide, an example of ONOO-, to create peroxynitrite, such as ROS/RNS) may occur due to compromised mitochondrial ETC and reducing ATP synthesis. All these processes impact ER stress, leading to a reduction in the ability to secrete insulin. Moreover, T2DM progression is characterized by progressive secretion of pro-inflammatory chemokines/cytokines caused by β cell damage. Due to this process, various immune cell types (i.e., neutrophils, macrophages, NK cell, dendritic cell and specifically T cells) are recruited in the pancreatic tissue. These immune cells further release more innate inflammatory cytokines, which contribute to a rapid increase β cell death. T2DM, Type 2 diabetes mellitus; ROS, reactive oxygen species; RNS, reactive nitrogen species; NF-κB/IκBα, nuclear factor-kappaB; ATP, adenosine triphosphate; PAT, peri-pancreatic adipose tissue; CCR, CC chemokines receptor; CXCR, CXC chemokines receptor; ETC, electron transport chain; AMPK, Adenosine 5-monophosphate activated protein-kinase; ER, endoplasmic reticulum; Protein kinase B (AKT); ONOO-, peroxynitrite; GLUT, glucose transporters; NK, Natural killer; Tregs, Regulatory T cells. (Drawn by AK.).

Text mining of the figure suggests these Homo sapiens genes: FANCA, TH, MAG
